Possible Homo sapiens genes, matched automatically to the figure's text: PDGFRA, EGFR, PTEN, NF1, BRAF, CDKN2A, CDKN2C, MDM2, CDKN2B, MDM4, TP53, CDK4, CDK6, RB1

Caption: Pathway alterations in glioblastoma. Overall alteration rate summarized for canonical PI3K/mitogen-activated protein kinase (MAPK), p53, and RB regulatory pathways. Permission obtained from Elsevier Publishing Group. The Somatic Genomic Landscape of Glioblastoma. Cell 155, 462-477 (2013)
Paper: Toward Personalized Targeted Therapeutics: An Overview. Shiao-Pei S. Weathers, et al. Neurotherapeutics. 2017 Apr;14(2):256-264. PMC5398979, F2
Pathway figure: Pathway alterations in glioblastoma
